Pathway: Mycotoxin biosynthesis
Organism: Parastagonospora nodorum (strain SN15 / ATCC MYA-4574 / FGSC 10173) (Glume blotch fungus) (Phaeosphaeria nodorum)

Class: Mycotoxin biosynthesis

Member: Polyketide synthase-nonribosomal peptide synthetase phmA, gene phmA, UniProt Q0V6Q6, EC 2.3.1.-, 6.3.2.-
  Function: Hybrid PKS-NRPS synthetase; part of the gene cluster that mediates the biosynthesis of the mycotoxins phomacins, leucine-derived cytochalasans with potent actin polymerization-inhibitory activities and monocot-specific antigerminative activities (PubMed:31815421). The first step in the pathway is catalyzed by the hybrid PKS-NRPS phmA, assisted by the enoyl reductase phmE, that are responsible for fusion of the leucine precursor and the polyketide backbone to produce a 2-pyrrolidone intermediate (PubMed:31815421). The polyketide synthase module (PKS) of phmA is responsible for the synthesis of the polyketide backbone and the downstream nonribosomal peptide synthetase (NRPS) amidates the carboxyl end of the polyketide with the leucine precursor (PubMed:31815421). Because phmA lacks a designated enoylreductase (ER) domain, the required activity is provided the enoyl reductase phmE (PubMed:31815421). Reduction by the hydrolyase phmG, followed by dehydration and intra-molecular Diels-Alder cyclization by the Diels-Alderase phmD then yield the required isoindolone-fused macrocycle (Probable). A number of oxidative steps catalyzed by the tailoring cytochrome P450 monooxygenase phmB, the FAD-linked oxidoreductase phmC and the short-chain dehydrogenase/reductase phmF, are further required to afford the final products, phomacin D and phomacin E (PubMed:31815421).
  Evidence for the pathway: experimental (PMID:31815421)
Member: Cytochrome P450 monooxygenase phmB, gene phmB, UniProt Q0V6Q8, EC 1.-.-.-
  Cofactors: heme
  Location: Membrane; Single-pass membrane protein
  Function: Cytochrome P450 monooxygenase; part of the gene cluster that mediates the biosynthesis of the mycotoxins phomacins, leucine-derived cytochalasans with potent actin polymerization-inhibitory activities and monocot-specific antigerminative activities (PubMed:31815421). The first step in the pathway is catalyzed by the hybrid PKS-NRPS phmA, assisted by the enoyl reductase phmE, that are responsible for fusion of the leucine precursor and the polyketide backbone to produce a 2-pyrrolidone intermediate (PubMed:31815421). The polyketide synthase module (PKS) of phmA is responsible for the synthesis of the polyketide backbone and the downstream nonribosomal peptide synthetase (NRPS) amidates the carboxyl end of the polyketide with the leucine precursor (PubMed:31815421). Because phmA lacks a designated enoylreductase (ER) domain, the required activity is provided the enoyl reductase phmE (PubMed:31815421). Reduction by the hydrolyase phmG, followed by dehydration and intra-molecular Diels-Alder cyclization by the Diels-Alderase phmD then yield the required isoindolone-fused macrocycle (Probable). A number of oxidative steps catalyzed by the tailoring cytochrome P450 monooxygenase phmB, the FAD-linked oxidoreductase phmC and the short-chain dehydrogenase/reductase phmF, are further required to afford the final products, phomacin D and phomacin E (PubMed:31815421).
  Evidence for the pathway: curator inference (PMID:31815421)
Member: FAD-linked oxidoreductase phmC, gene phmC, UniProt Q0V6Q5, EC 1.-.-.-
  Cofactors: FAD
  Function: FAD-linked oxidoreductase; part of the gene cluster that mediates the biosynthesis of the mycotoxins phomacins, leucine-derived cytochalasans with potent actin polymerization-inhibitory activities and monocot-specific antigerminative activities (PubMed:31815421). The first step in the pathway is catalyzed by the hybrid PKS-NRPS phmA, assisted by the enoyl reductase phmE, that are responsible for fusion of the leucine precursor and the polyketide backbone to produce a 2-pyrrolidone intermediate (PubMed:31815421). The polyketide synthase module (PKS) of phmA is responsible for the synthesis of the polyketide backbone and the downstream nonribosomal peptide synthetase (NRPS) amidates the carboxyl end of the polyketide with the leucine precursor (PubMed:31815421). Because phmA lacks a designated enoylreductase (ER) domain, the required activity is provided the enoyl reductase phmE (PubMed:31815421). Reduction by the hydrolyase phmG, followed by dehydration and intra-molecular Diels-Alder cyclization by the Diels-Alderase phmD then yield the required isoindolone-fused macrocycle (Probable). A number of oxidative steps catalyzed by the tailoring cytochrome P450 monooxygenase phmB, the FAD-linked oxidoreductase phmC and the short-chain dehydrogenase/reductase phmF, are further required to afford the final products, phomacin D and phomacin E (PubMed:31815421).
  Evidence for the pathway: curator inference (PMID:31815421)
Member: Diels-Alderase phmD, gene phmD, UniProt Q0V6Q4, EC 5.5.1.-
  Function: Diels-Alderase; part of the gene cluster that mediates the biosynthesis of the mycotoxins phomacins, leucine-derived cytochalasans with potent actin polymerization-inhibitory activities and monocot-specific antigerminative activities (PubMed:31815421). The first step in the pathway is catalyzed by the hybrid PKS-NRPS phmA, assisted by the enoyl reductase phmE, that are responsible for fusion of the leucine precursor and the polyketide backbone to produce a 2-pyrrolidone intermediate (PubMed:31815421). The polyketide synthase module (PKS) of phmA is responsible for the synthesis of the polyketide backbone and the downstream nonribosomal peptide synthetase (NRPS) amidates the carboxyl end of the polyketide with the leucine precursor (PubMed:31815421). Because phmA lacks a designated enoylreductase (ER) domain, the required activity is provided the enoyl reductase phmE (PubMed:31815421). Reduction by the hydrolyase phmG, followed by dehydration and intra-molecular Diels-Alder cyclization by the Diels-Alderase phmD then yield the required isoindolone-fused macrocycle (Probable). A number of oxidative steps catalyzed by the tailoring cytochrome P450 monooxygenase phmB, the FAD-linked oxidoreductase phmC and the short-chain dehydrogenase/reductase phmF, are further required to afford the final products, phomacin D and phomacin E (PubMed:31815421).
  Evidence for the pathway: curator inference (PMID:31815421)
Member: Trans-enoyl reductase phmE, gene phmE, UniProt Q0V6Q3, EC 1.-.-.-
  Function: Trans-enoyl reductase; part of the gene cluster that mediates the biosynthesis of the mycotoxins phomacins, leucine-derived cytochalasans with potent actin polymerization-inhibitory activities and monocot-specific antigerminative activities (PubMed:31815421). The first step in the pathway is catalyzed by the hybrid PKS-NRPS phmA, assisted by the enoyl reductase phmE, that are responsible for fusion of the leucine precursor and the polyketide backbone to produce a 2-pyrrolidone intermediate (PubMed:31815421). The polyketide synthase module (PKS) of phmA is responsible for the synthesis of the polyketide backbone and the downstream nonribosomal peptide synthetase (NRPS) amidates the carboxyl end of the polyketide with the leucine precursor (PubMed:31815421). Because phmA lacks a designated enoylreductase (ER) domain, the required activity is provided the enoyl reductase phmE (PubMed:31815421). Reduction by the hydrolyase phmG, followed by dehydration and intra-molecular Diels-Alder cyclization by the Diels-Alderase phmD then yield the required isoindolone-fused macrocycle (Probable). A number of oxidative steps catalyzed by the tailoring cytochrome P450 monooxygenase phmB, the FAD-linked oxidoreductase phmC and the short-chain dehydrogenase/reductase phmF, are further required to afford the final products, phomacin D and phomacin E (PubMed:31815421).
  Evidence for the pathway: experimental (PMID:31815421)
Member: Short-chain dehydrogenase/reductase phmF, gene phmFA, UniProt Q0V6Q2, EC 1.1.1.-
  Function: Short-chain dehydrogenase/reductase; part of the gene cluster that mediates the biosynthesis of the mycotoxins phomacins, leucine-derived cytochalasans with potent actin polymerization-inhibitory activities and monocot-specific antigerminative activities (PubMed:31815421). The first step in the pathway is catalyzed by the hybrid PKS-NRPS phmA, assisted by the enoyl reductase phmE, that are responsible for fusion of the leucine precursor and the polyketide backbone to produce a 2-pyrrolidone intermediate (PubMed:31815421). The polyketide synthase module (PKS) of phmA is responsible for the synthesis of the polyketide backbone and the downstream nonribosomal peptide synthetase (NRPS) amidates the carboxyl end of the polyketide with the leucine precursor (PubMed:31815421). Because phmA lacks a designated enoylreductase (ER) domain, the required activity is provided the enoyl reductase phmE (PubMed:31815421). Reduction by the hydrolyase phmG, followed by dehydration and intra-molecular Diels-Alder cyclization by the Diels-Alderase phmD then yield the required isoindolone-fused macrocycle (Probable). A number of oxidative steps catalyzed by the tailoring cytochrome P450 monooxygenase phmB, the FAD-linked oxidoreductase phmC and the short-chain dehydrogenase/reductase phmF, are further required to afford the final products, phomacin D and phomacin E (PubMed:31815421).
  Evidence for the pathway: curator inference (PMID:31815421)
Member: Hydrolase phmG, gene phmG, UniProt Q0V6Q1, EC 3.7.1.-
  Function: Hydrolyase; part of the gene cluster that mediates the biosynthesis of the mycotoxins phomacins, leucine-derived cytochalasans with potent actin polymerization-inhibitory activities and monocot-specific antigerminative activities (PubMed:31815421). The first step in the pathway is catalyzed by the hybrid PKS-NRPS phmA, assisted by the enoyl reductase phmE, that are responsible for fusion of the leucine precursor and the polyketide backbone to produce a 2-pyrrolidone intermediate (PubMed:31815421). The polyketide synthase module (PKS) of phmA is responsible for the synthesis of the polyketide backbone and the downstream nonribosomal peptide synthetase (NRPS) amidates the carboxyl end of the polyketide with the leucine precursor (PubMed:31815421). Because phmA lacks a designated enoylreductase (ER) domain, the required activity is provided the enoyl reductase phmE (PubMed:31815421). Reduction by the hydrolyase phmG, followed by dehydration and intra-molecular Diels-Alder cyclization by the Diels-Alderase phmD then yield the required isoindolone-fused macrocycle (Probable). A number of oxidative steps catalyzed by the tailoring cytochrome P450 monooxygenase phmB, the FAD-linked oxidoreductase phmC and the short-chain dehydrogenase/reductase phmF, are further required to afford the final products, phomacin D and phomacin E (PubMed:31815421).
  Evidence for the pathway: curator inference (PMID:31815421)
Member: Highly reducing polyketide synthase sthA, gene sthA, UniProt Q0UK48, EC 2.3.1.-
  7 malonyl-CoA + acetyl-CoA + 10 AH2 + 5 S-adenosyl-L-methionine + 2 H(+) => dehydroprobetaenone I + 10 A + 5 S-adenosyl-L-homocysteine + 7 CO2 + 8 CoA + 6 H2O [RHEA:51348] PMID:31553484
  Cofactors: pantetheine 4'-phosphate
  Function: Highly reducing polyketide synthase; part of the gene cluster that mediates the biosynthesis of the phytotoxin stemphyloxin II (PubMed:31553484). The first step of the pathway is the synthesis of dehydroprobetaenone I by the polyketide synthase sthA and the enoyl reductase sthE via condensation of one acetyl-CoA starter unit with 7 malonyl-CoA units and 5 methylations (PubMed:31553484). The C-terminal reductase (R) domain of sthA catalyzes the reductive release of the polyketide chain (PubMed:31553484). Because sthA lacks a designated enoylreductase (ER) domain, the required activity is provided the enoyl reductase sthE (PubMed:31553484). The short-chain dehydrogenase/reductase sthC then catalyzes reduction of dehydroprobetaenone I to probetaenone I (PubMed:31553484). The cytochrome P450 monooxygenase sthF catalyzes successive epoxidation, oxidation (resulting from epoxide opening) and hydroxylation to install a tertiary alcohol in the decaline ring to yield betaenone C from dehydroprobetaenone I and betaenone B from probetaenone I (PubMed:31553484). The FAD-linked oxidoreductase sthB is responsible for the conversion of betaenone C to betaenone A via an intramolecular aldol reaction between C-1 and C-17 to form the bridged tricyclic system in betaenone A (PubMed:31553484). Finally, the cytochrome P450 monooxygenase sthD catalyzes the hydroxylation of C-15 to afford the final metabolite stemphyloxin II (PubMed:31553484).
  Evidence for the pathway: experimental (PMID:31553484)
Member: FAD-linked oxidoreductase sthB, gene sthB, UniProt Q0UK53, EC 1.-.-.-
  betaenone C => betaenone A [RHEA:61896] PMID:31553484
  stemphyloxin I => stemphyloxin II [RHEA:62716] PMID:31553484
  Function: FAD-linked oxidoreductase; part of the gene cluster that mediates the biosynthesis of the phytotoxin stemphyloxin II (PubMed:31553484). The first step of the pathway is the synthesis of dehydroprobetaenone I by the polyketide synthase sthA and the enoyl reductase sthE via condensation of one acetyl-CoA starter unit with 7 malonyl-CoA units and 5 methylations (PubMed:31553484). The C-terminal reductase (R) domain of sthA catalyzes the reductive release of the polyketide chain (PubMed:31553484). Because sthA lacks a designated enoylreductase (ER) domain, the required activity is provided the enoyl reductase sthE (PubMed:31553484). The short-chain dehydrogenase/reductase sthC then catalyzes reduction of dehydroprobetaenone I to probetaenone I (PubMed:31553484). The cytochrome P450 monooxygenase sthF catalyzes successive epoxidation, oxidation (resulting from epoxide opening) and hydroxylation to install a tertiary alcohol in the decaline ring to yield betaenone C from dehydroprobetaenone I and betaenone B from probetaenone I (PubMed:31553484). The FAD-linked oxidoreductase sthB is responsible for the conversion of betaenone C to betaenone A via an intramolecular aldol reaction between C-1 and C-17 to form the bridged tricyclic system in betaenone A (PubMed:31553484). Finally, the cytochrome P450 monooxygenase sthD catalyzes the hydroxylation of C-15 to afford the final metabolite stemphyloxin II (PubMed:31553484).
  Evidence for the pathway: experimental (PMID:31553484)
Member: Short-chain dehydrogenase/reductase sthC, gene sthC, UniProt Q0UK52, EC 1.1.1.-
  dehydroprobetaenone I + AH2 => probetaenone I + A [RHEA:61864] PMID:31553484
  betaenone C + AH2 => betaenone B + A [RHEA:61900] PMID:31553484
  Function: Short-chain dehydrogenase/reductase; part of the gene cluster that mediates the biosynthesis of the phytotoxin stemphyloxin II (PubMed:31553484). The first step of the pathway is the synthesis of dehydroprobetaenone I by the polyketide synthase sthA and the enoyl reductase sthE via condensation of one acetyl-CoA starter unit with 7 malonyl-CoA units and 5 methylations (PubMed:31553484). The C-terminal reductase (R) domain of sthA catalyzes the reductive release of the polyketide chain (PubMed:31553484). Because sthA lacks a designated enoylreductase (ER) domain, the required activity is provided the enoyl reductase sthE (PubMed:31553484). The short-chain dehydrogenase/reductase sthC then catalyzes reduction of dehydroprobetaenone I to probetaenone I (PubMed:31553484). The cytochrome P450 monooxygenase sthF catalyzes successive epoxidation, oxidation (resulting from epoxide opening) and hydroxylation to install a tertiary alcohol in the decaline ring to yield betaenone C from dehydroprobetaenone I and betaenone B from probetaenone I (PubMed:31553484). The FAD-linked oxidoreductase sthB is responsible for the conversion of betaenone C to betaenone A via an intramolecular aldol reaction between C-1 and C-17 to form the bridged tricyclic system in betaenone A (PubMed:31553484). Finally, the cytochrome P450 monooxygenase sthD catalyzes the hydroxylation of C-15 to afford the final metabolite stemphyloxin II (PubMed:31553484).
  Evidence for the pathway: experimental (PMID:31553484)
Member: Cytochrome P450 monooxygenase sthD, gene sthD, UniProt Q0UK51, EC 1.-.-.-
  betaenone A + NADPH + O2 + H(+) => stemphyloxin II + NADP(+) + H2O [RHEA:61904] PMID:31553484
  betaenone C + NADPH + O2 + H(+) => stemphyloxin I + NADP(+) + H2O [RHEA:62712] PMID:31553484
  Cofactors: heme
  Location: Membrane; Single-pass membrane protein
  Function: Cytochrome P450 monooxygenase; part of the gene cluster that mediates the biosynthesis of the phytotoxin stemphyloxin II (PubMed:31553484). The first step of the pathway is the synthesis of dehydroprobetaenone I by the polyketide synthase sthA and the enoyl reductase sthE via condensation of one acetyl-CoA starter unit with 7 malonyl-CoA units and 5 methylations (PubMed:31553484). The C-terminal reductase (R) domain of sthA catalyzes the reductive release of the polyketide chain (PubMed:31553484). Because sthA lacks a designated enoylreductase (ER) domain, the required activity is provided the enoyl reductase sthE (PubMed:31553484). The short-chain dehydrogenase/reductase sthC then catalyzes reduction of dehydroprobetaenone I to probetaenone I (PubMed:31553484). The cytochrome P450 monooxygenase sthF catalyzes successive epoxidation, oxidation (resulting from epoxide opening) and hydroxylation to install a tertiary alcohol in the decaline ring to yield betaenone C from dehydroprobetaenone I and betaenone B from probetaenone I (PubMed:31553484). The FAD-linked oxidoreductase sthB is responsible for the conversion of betaenone C to betaenone A via an intramolecular aldol reaction between C-1 and C-17 to form the bridged tricyclic system in betaenone A (PubMed:31553484). Finally, the cytochrome P450 monooxygenase sthD catalyzes the hydroxylation of C-15 to afford the final metabolite stemphyloxin II (PubMed:31553484).
  Evidence for the pathway: experimental (PMID:31553484)
Member: Trans-enoyl reductase sthE, gene sthE, UniProt Q0UK50, EC 1.-.-.-
  7 malonyl-CoA + acetyl-CoA + 10 AH2 + 5 S-adenosyl-L-methionine + 2 H(+) => dehydroprobetaenone I + 10 A + 5 S-adenosyl-L-homocysteine + 7 CO2 + 8 CoA + 6 H2O [RHEA:51348] PMID:31553484
  Evidence for the pathway: experimental (PMID:31553484)
Member: Cytochrome P450 monooxygenase sthF, gene sthF, UniProt Q0UK49, EC 1.-.-.-
  dehydroprobetaenone I + NADPH + O2 + H(+) => epoxybetaenone + NADP(+) + H2O [RHEA:61860] PMID:31553484
  dehydroprobetaenone I + 3 NADPH + 3 O2 + 3 H(+) => betaenone C + 3 NADP(+) + 3 H2O [RHEA:61856] PMID:31553484
  probetaenone I + 3 NADPH + 3 O2 + 3 H(+) => betaenone B + 3 NADP(+) + 3 H2O [RHEA:62720] PMID:31553484
  Cofactors: heme
  Location: Membrane; Multi-pass membrane protein
  Function: Cytochrome P450 monooxygenase; part of the gene cluster that mediates the biosynthesis of the phytotoxin stemphyloxin II (PubMed:31553484). The first step of the pathway is the synthesis of dehydroprobetaenone I by the polyketide synthase sthA and the enoyl reductase sthE via condensation of one acetyl-CoA starter unit with 7 malonyl-CoA units and 5 methylations (PubMed:31553484). The C-terminal reductase (R) domain of sthA catalyzes the reductive release of the polyketide chain (PubMed:31553484). Because sthA lacks a designated enoylreductase (ER) domain, the required activity is provided the enoyl reductase sthE (PubMed:31553484). The short-chain dehydrogenase/reductase sthC then catalyzes reduction of dehydroprobetaenone I to probetaenone I (PubMed:31553484). The cytochrome P450 monooxygenase sthF catalyzes successive epoxidation, oxidation (resulting from epoxide opening) and hydroxylation to install a tertiary alcohol in the decaline ring to yield betaenone C from dehydroprobetaenone I and betaenone B from probetaenone I (PubMed:31553484). The FAD-linked oxidoreductase sthB is responsible for the conversion of betaenone C to betaenone A via an intramolecular aldol reaction between C-1 and C-17 to form the bridged tricyclic system in betaenone A (PubMed:31553484). Finally, the cytochrome P450 monooxygenase sthD catalyzes the hydroxylation of C-15 to afford the final metabolite stemphyloxin II (PubMed:31553484).
  Evidence for the pathway: experimental (PMID:31553484)
